Organism: Homo sapiens
Source: DisGeNet, disease

Members (4):
- GNS, HGSNAT, NAGLU, SGSH

Category: Mucopolysaccharidosis Type IIIA